MNXR199644: reaction in the MetaNetX namespace

Reaction: leinamycin Z2 (MNXM1559645) + 2 an oxidized ferredoxin [iron-sulfur] cluster (MNXM178) + H2O (WATER) = leinamycin E (MNXM1559647) + 2 a reduced ferredoxin [iron-sulfur] cluster (MNXM169) + 2 H(+) (MNXM1) + O2 (MNXM735438)
Mass and charge balanced.
Compounds:
- leinamycin Z2 (MNXM1559645; metacycM:CPD-25385), C22H27N2O5S3, charge -1, SMILES C/C1=C\[C@@H](O)C(=O)/C=C/C=C\C2=CSC(=N2)[C@@H](C)NC(=O)C[C@H](SS)C([C@@H](C)C(=O)[O-])C1
- an oxidized ferredoxin [iron-sulfur] cluster (MNXM178; metacycM:Oxidized-ferredoxins), Fe2S2*8, charge 2, SMILES [*][*][Fe+3]1([*][*])[S-2][Fe+3]([*][*])([*][*])[S-2]1
- H2O (WATER; mnx:WATER), H2O, charge 0, SMILES [H]O[H]
- leinamycin E (MNXM1559647; metacycM:CPD-25389), C22H27N2O4S3, charge -1, SMILES C/C1=C\CC(=O)/C=C/C=C\C2=CSC(=N2)[C@@H](C)NC(=O)C[C@H](SS)C([C@@H](C)C(=O)[O-])C1
- a reduced ferredoxin [iron-sulfur] cluster (MNXM169; metacycM:Reduced-ferredoxins), Fe2S2*8, charge 1, SMILES [*][*][Fe+2]1([*][*])[S-2][Fe+3]([*][*])([*][*])[S-2]1
- H(+) (MNXM1; mnx:PROTON), H, charge 1, SMILES [H+]
- O2 (MNXM735438; chebi:15379), O2, charge 0, SMILES O=O
EC numbers: 1.14.15

The same reaction in each source database:
- MetaCyc RXN-22917: leinamycin E + dioxygen + 2 a reduced ferredoxin [iron-sulfur] cluster + 2 H+ => leinamycin Z2 + H2O + 2 an oxidized ferredoxin [iron-sulfur] cluster
